Organism: Homo sapiens
Source: DisGeNet, disease

Members (5):
BAP1, CYSLTR2, GNA11, GNAQ, SF3B1

Category: Malignant melanoma of choroid